Reactions and enzymes of one metabolic pathway
1. CTP + dolichol = CDP + dolichyl phosphate
   enzyme: dolichol kinase (EC 2.7.1.108) [Homo sapiens DOLK; Mus musculus Dolk; Saccharomyces cerevisiae S288C SEC59; Arabidopsis thaliana EVN]
   note: natural substrates, polymer
   ids: KEGG R01018; MetaCyc DOLICHOL-KINASE-RXN; BRENDA BR47722
2. ditrans,polycis-dolichol + NADP+ = ditrans,polycis-polyprenol + NADPH + H+
   enzyme: polyprenol reductase (EC 1.3.1.94) [Homo sapiens SRD5A3; Mus musculus Srd5a3; Saccharomyces cerevisiae S288C DFG10; Arabidopsis thaliana PPRD1, PPRD2]; polyprenol reductase (NADPH) (EC 1.3.1.B13)
   note: natural substrates, generic, polymer
   ids: MetaCyc RXN-9971; BRENDA BR50150,BR51446
3. (2E,6E)-farnesyl diphosphate + 13 isopentenyl diphosphate = 13 diphosphate + di-trans,poly-cis-hexadecaprenyl diphosphate
   enzyme: ditrans,polycis-polyprenyl diphosphate synthase [(2E,6E)-farnesyl diphosphate specific] (EC 2.5.1.87) [Homo sapiens DHDDS, NUS1; Mus musculus Dhdds, Nus1; Saccharomyces cerevisiae S288C RER2, SRT1, NUS1; Arabidopsis thaliana DPS]
   note: The enzyme is involved in biosynthesis of dolichol (a long-chain polyprenol with a saturated α-isoprene unit, which serves as a glycosyl carrier in protein glycosylation |CITS: [11442630]|. The yeast Saccharomyces cerevisiae has two different enzymes that catalyse this reaction. Rer2p synthesises a well-defined family of polyprenols of 13-18 isoprene residues with dominating C80 (16 isoprene residues) extending to C120, while Srt1p synthesizes mainly polyprenol with 22 isoprene subunits. Largest Srt1p products reach C290 |CITS: [17345630]|. The enzyme from Arabidopsis thaliana catalyses the formation of polyprenyl diphosphates with predominant carbon number C120 |CITS: [10764783]|.; natural substrates, generic, polymer
   ids: MetaCyc RXN-9969; BRENDA BS406943
4. di-trans, poly-cis-polyprenyl diphosphate (C80) + H2O = di-trans, poly-cis-polyprenol + diphosphate
   enzyme:  (EC 3.1.4)
   note: natural substrates, generic, polymer
   ids: MetaCyc RXN-9970
Gene names in square brackets are Swiss-Prot proteins with that EC number.

Pathway: dolichol and dolichyl phosphate biosynthesis (MetaCyc pathway; reactions matched in BKMS-react)